Organism: Aliivibrio salmonicida (strain LFI1238) (Vibrio salmonicida (strain LFI1238))

Sub-pathway: isopentenyl diphosphate from 1-deoxy-D-xylulose 5-phosphate
Step 1 of 6: 1-deoxy-D-xylulose 5-phosphate reductoisomerase, gene dxr (VSAL_I2421), UniProt B6EK51, EC 1.1.1.267
  1-deoxy-D-xylulose 5-phosphate + NADPH + H(+) => 2-C-methyl-D-erythritol 4-phosphate + NADP(+) [RHEA:13717]
  Cofactors: Mg(2+), Mn(2+)
  Evidence for the pathway: by sequence model
Step 2 of 6: 2-C-methyl-D-erythritol 4-phosphate cytidylyltransferase, gene ispD (VSAL_I2512), UniProt B6EKL6, EC 2.7.7.60
  2-C-methyl-D-erythritol 4-phosphate + CTP + H(+) = 4-CDP-2-C-methyl-D-erythritol + diphosphate [RHEA:13429]
  Function: Catalyzes the formation of 4-diphosphocytidyl-2-C-methyl-D-erythritol from CTP and 2-C-methyl-D-erythritol 4-phosphate (MEP).
  Evidence for the pathway: by sequence model
Step 3 of 6: 4-diphosphocytidyl-2-C-methyl-D-erythritol kinase, gene ispE (VSAL_I0787), UniProt B6EHH2, EC 2.7.1.148
  4-CDP-2-C-methyl-D-erythritol + ATP = 4-CDP-2-C-methyl-D-erythritol 2-phosphate + ADP + H(+) [RHEA:18437]
  Function: Catalyzes the phosphorylation of the position 2 hydroxy group of 4-diphosphocytidyl-2C-methyl-D-erythritol.
  Evidence for the pathway: by sequence model
Step 4 of 6: 2-C-methyl-D-erythritol 2,4-cyclodiphosphate synthase, gene ispF (VSAL_I2511), UniProt B6EKL5, EC 4.6.1.12
  4-CDP-2-C-methyl-D-erythritol 2-phosphate = 2-C-methyl-D-erythritol 2,4-cyclic diphosphate + CMP [RHEA:23864]
  Cofactors: a divalent metal cation
  Function: Involved in the biosynthesis of isopentenyl diphosphate (IPP) and dimethylallyl diphosphate (DMAPP), two major building blocks of isoprenoid compounds. Catalyzes the conversion of 4-diphosphocytidyl-2-C-methyl-D-erythritol 2-phosphate (CDP-ME2P) to 2-C-methyl-D-erythritol 2,4-cyclodiphosphate (ME-CPP) with a corresponding release of cytidine 5-monophosphate (CMP).
  Evidence for the pathway: by sequence model
Step 5 of 6: 4-hydroxy-3-methylbut-2-en-1-yl diphosphate synthase (flavodoxin), gene ispG (VSAL_I0729), UniProt B6EGY7, EC 1.17.7.3
  (2E)-4-hydroxy-3-methylbut-2-enyl diphosphate + oxidized [flavodoxin] + H2O + 2 H(+) = 2-C-methyl-D-erythritol 2,4-cyclic diphosphate + reduced [flavodoxin] [RHEA:43604]
  Cofactors: [4Fe-4S] cluster
  Evidence for the pathway: by sequence model
Step 6 of 6: 4-hydroxy-3-methylbut-2-enyl diphosphate reductase, gene ispH (VSAL_I0583), UniProt B6ENC7, EC 1.17.7.4
  isopentenyl diphosphate + 2 oxidized [2Fe-2S]-[ferredoxin] + H2O = (2E)-4-hydroxy-3-methylbut-2-enyl diphosphate + 2 reduced [2Fe-2S]-[ferredoxin] + 2 H(+) [RHEA:24488]
  dimethylallyl diphosphate + 2 oxidized [2Fe-2S]-[ferredoxin] + H2O = (2E)-4-hydroxy-3-methylbut-2-enyl diphosphate + 2 reduced [2Fe-2S]-[ferredoxin] + 2 H(+) [RHEA:24825]
  Cofactors: [4Fe-4S] cluster
  Function: Catalyzes the conversion of 1-hydroxy-2-methyl-2-(E)-butenyl 4-diphosphate (HMBPP) into a mixture of isopentenyl diphosphate (IPP) and dimethylallyl diphosphate (DMAPP). Acts in the terminal step of the DOXP/MEP pathway for isoprenoid precursor biosynthesis.
  Evidence for the pathway: by sequence model

Pathway: isopentenyl diphosphate biosynthesis via DXP pathway (isoprenoid biosynthesis) in Aliivibrio salmonicida (strain LFI1238) (Vibrio salmonicida (strain LFI1238)).
